Reaction: Uracil + CO2 = Uracil 5-carboxylate + H(+)
Mass and charge balanced.

The same reaction in each source database:
- ModelSEED: H+ + Uracil 5-carboxylate = CO2 + Uracil

Names: uracil-5-carboxylate carboxy-lyase (uracil-forming); R00973; Uracil-5-carboxylate carboxy-lyase; uracil-5-carboxylate carboxy-lyase; uracil-5-carboxylate decarboxylase; uracil-5-carboxylic acid decarboxylase; rxn617_p
EC numbers: 4.1.1.66 (uracil-5-carboxylate decarboxylase)
Source identifiers: ModelSEED rxn00716, ModelSEED rxn33735
MetaNetX MNXR195625
